A KEGG ortholog group

## Diseases
  Mitochondrial DNA depletion syndrome (H00469)

## Functional classification
  KEGG Orthology (KO) > Brite Hierarchies > Protein families: genetic information processing > Ubiquitin system
  KEGG Orthology (KO) > Brite Hierarchies > Protein families: genetic information processing > Mitochondrial biogenesis
  Ubiquitin system > Ubiquitin ligases (E3) > Multi subunit type E3 > SCF complex > Target recognizing subunit (F-box)
  Mitochondrial biogenesis > Mitochondrial quality control factors > Regulator of mitochondrial biogenesis > Other regulator of mitochondrial biogenesis

Name of this ortholog: F-box and leucine-rich repeat protein 4
KEGG ortholog K10270
Symbol: FBXL4

## Genes in model organisms
  Homo sapiens (human): FBXL4
  Mus musculus (house mouse): Fbxl4
  Drosophila melanogaster (fruit fly): Fbxl4
  Rattus norvegicus (rat): Fbxl4
  Danio rerio (zebrafish): fbxl4

## References
  Bonnen PE et al. Mutations in FBXL4 cause mitochondrial encephalopathy and a disorder of mitochondrial DNA maintenance. Am J Hum Genet 93:471-81 (2013) doi:10.1016/j.ajhg.2013.07.017
